Caption: The vascular •NO signaling cascade and the antagonizing •O2−. Agonist stimulation of endothelial cells, including angiotensin II, acetylcholine, serotonin, etc., or shear stress causes activation of endothelial NO synthase by a transient increase in intracellular calcium or phosphorylation. •NO as a freely diffusible molecule can easily cross cell membranes and activate soluble guanylyl cyclase in smooth muscle cells, increasing intracellular cGMP levels. Protein kinase G is activated and can cause a decrease in intracellular calcium [Ca2+]i and mediates the dephosphorylation of myosin light chain leading to vasorelaxation. Superoxide can react with and reduce free •NO, impairing the •NO-cGMP signaling pathway. Inactivation of soluble guanylyl cyclase by superoxide has been reported, too. Various superoxide sources in the endothelium and vascular smooth muscle cells have been identified, including mitochondria, uncoupled NO synthase, xanthine oxidase, NADPH oxidases, and epoxygenase. Depending on the model and pathology, different sources of •O2− can be activated. (Ag = agonist; [Ca2+]i = intracellular calcium; NOS-3 = endothelial NO synthase; sGC = soluble guanylyl cyclase; •NO = nitric oxide; cGMP = cyclic guanosine monophosphate; Rec = receptor; •O2− = superoxide anion)
Paper: Vascular aging: Chronic oxidative stress and impairment of redox signaling—consequences for vascular homeostasis and disease. Markus M. Bachschmid, et al. Ann Med. ;45(1):17-36. PMC3717565, F2
Pathway figure: The vascular •NO signaling cascade and the antagonizing •O2−
